Caption: IL-17 signaling pathway in NTM-infected respiratory epithelium. (A) The canonical pathway for IL-17A signaling in airway cells at Day 3 after infection in MAC-infected respiratory epithelium at an MOI of 1,000. Red indicates genes that were more highly expressed in infected cells than in uninfected controls, and white indicates no gene expression. No genes were downregulated in this pathway. (B and C) IL-17A and MAC bacteria provoked additive induction of CCL20 and HBD-2 in respiratory epithelium at Day 3 after infection. IL-17A (10 ng/ml) was added to basolateral media at the time of infection. Total RNA was harvested from MAC-infected (MOI = 1,000) respiratory epithelium 3 days after infection and IL-17A addition. The mRNA levels for CCL20 (B) and HBD-2 (C) were evaluated by real-time quantitative PCR and normalized to GAPDH levels. Cotreatment with IL-17A and MAC additively upregulated mRNA expression of CCL20 and HBD-2. Triplicate Transwells were used for each experiment, and experiments were repeated with cultures derived from a different NHBE cell donor. *Significant difference compared with cotreatment (P < 0.05, two-way ANOVA followed by post hoc tests). Data are expressed as the mean ± SEM.
Paper: Transcriptional Response of Respiratory Epithelium to Nontuberculous Mycobacteria. Masashi Matsuyama, et al. Am J Respir Cell Mol Biol. 2018 Feb;58(2):241-252. PMC5806000, Figure 5
Pathway figure: IL-17 signaling pathway in NTM-infected respiratory epithelium
